# Glucoiberin <=> Sinigrin
KEGG reaction R13774

Equation:
Glucoiberin <=> Sinigrin

Substrate-product pairs:
Glucoiberin / Sinigrin (RC03621)

Pathways:
Glucosinolate metabolism (map00966)

Orthologs:
2-oxoglutarate-dependent dioxygenase (AOP2, K29295): Arabidopsis AOP3

Comment:
unclear reaction
2-oxoglutarate-dependent dioxygenase
